Novel protein similar to 3-hydroxymethyl-3-methylglutaryl-Coenzyme A lyase (Hydroxymethylglutaricaciduria) (gene DKFZp434G1411, UniProt Q9NT06, HMDBP09102); also called SubName: Putative uncharacterized protein DKFZp434G1411

Organism: Homo sapiens
Type: enzyme
General function: Involved in catalytic activity
Domains: HMGL-like (PF00682)

Associated metabolites:
3-Hydroxybutyric acid (PMID 2302772)

Gene Ontology:
Function: catalytic activity
Process: metabolic process